Organism: Clostridium botulinum (strain Kyoto / Type A2)

Sub-pathway: phosphatidylethanolamine from CDP-diacylglycerol
Step 2 of 2: Phosphatidylserine decarboxylase proenzyme, gene psd (CLM_0028), UniProt C1FPI8, EC 4.1.1.65
  a 1,2-diacyl-sn-glycero-3-phospho-L-serine + H(+) = a 1,2-diacyl-sn-glycero-3-phosphoethanolamine + CO2 [RHEA:20828]
  Cofactors: pyruvate
  Location: Cell membrane; Peripheral membrane protein
  Function: Catalyzes the formation of phosphatidylethanolamine (PtdEtn) from phosphatidylserine (PtdSer).
  Evidence for the pathway: by sequence model

Pathway: phosphatidylethanolamine biosynthesis (phospholipid metabolism) in Clostridium botulinum (strain Kyoto / Type A2).
